Regulon: ZFU2 regulon
Organism: Candida albicans SC5314
Source: YEASTRACT+
Targets: 445 genes: 0 with DNA binding evidence, 445 with expression evidence, 0 with both
Sign: positive means that the factor raises the gene's expression
Systematic name: C3_07200C_A
Product: Zfu2p

Microarray analysis - WT vs TF Deletion (indirect evidence; PMID 22359502). Strain DAY185. Condition: Grown from overnight YPD cultures and inoculated into 50 ml Spider medium at OD 0.2 for 8 hours at 37°C with 220-rpm agitation. Transcription factor gene deletion. Genes negatively regulated (4):
ALS4, AOX2, ARO8, KRE1

Microarray analysis - WT vs TF Deletion (indirect evidence; PMID 22359502). Strain DAY185. Condition: Grown from overnight YPD cultures and inoculated into 50 ml Spider medium at OD 0.2 for 8 hours at 37°C with 220-rpm agitation. Transcription factor gene deletion. Genes positively regulated (15):
C3_01540W_A, CSA1, DFG5, ERG11, HGT12, PGA10, PGA18, PGA28, PGA57, RME1, RNR22, SOD5, XYL2, ZFU2, ZSF1

Microarray analysis - wt vs TF mutant (indirect evidence; PMID 22359502). Strain SC5314. Condition: Spider medium. Genes positively regulated (4):
CSA2, PGA49, PGA60, UEC1

Microarray analysis - wt vs TF mutant (indirect evidence; PMID 22359502). Strain SC5314. Condition: Spider medium. Genes negatively regulated (3):
HWP2, PGA19, RHD3

RNA-seq analysis - WT vs TF Deletion (indirect evidence; PMID 29069103). Strain SN250. Condition: Grown on Todd-Hewitt agar at 37°C for 24 h. Trancription factor gene deletion. Genes regulated, sign not stated (313):
AAF1, ACF2, ACH1, ACO1, AHP1, ALA1, ALS2, ALS4, ALS9, ANB1, AOX2, APA2, ARD, ARG5,6, ARG8, ARO10, ARP4, ASR1, ASR2, AUR1, BEM1, BEM3, BGL2, BMT1, BMT4,
BUD5, C1_00270W_A, C1_07160C_A, C1_07220W_A, C1_10350C_A, C1_10360C_A, C1_13060C_A, C1_14060W_A, C2_00760C_A, C2_01750C_A, C2_05770W_A, C2_07140W_A, C2_08200W_A, C2_08920W_A, C2_09070C_A, C2_09420W_A, C3_03210W_A, C3_03370C_A, C3_05150W_A, C3_05250C_A, C3_06560W_A, C3_07280C_A, C4_01230C_A, C4_03370C_A, C4_03530W_A,
DNF2, SRG1, C5_03490C_A, C5_04030W_A, C5_04980W_A, C6_00090W_A, C6_00190W_A, NUO3, C6_00210W_A, C6_00240C_A, C6_00250W_A, C6_00260W_A, C6_00310W_A, C6_00360C_A, C6_00380C_A, C6_00390W_A, C6_00430C_A, C6_00500C_A, C6_00540W_A, C6_00560W_A, C6_00660C_A, C6_00680C_A, C6_00690W_A, C6_00760W_A, C6_00800C_A,
C6_00890W_A, AIP5, C6_00930C_A, C6_01210W_A, C6_01420C_A, C6_01450C_A, C6_01850W_A, C6_01890C_A, C6_01950C_A, C6_01960W_A, C6_02020C_A, C6_02030C_A, C6_02160W_A, C6_02180W_A, C6_02190C_A, C6_02230W_A, C6_02350C_A, C6_02410W_A, C6_02430W_A, C6_02470W_A, C6_02480W_A, C6_02490C_A, C6_02530C_A, C6_02560W_A, C6_02680W_A,
C6_02740W_A, C6_02790C_A, C6_02800W_A, C6_02880W_A, C6_02900C_A, C6_02930W_A, C6_02960W_A, EMF1, C6_03210C_A, C6_03260W_A, C6_03300C_A, C6_03310W_A, C6_03320W_A, C6_03330C_A, C6_03370W_A, C6_03380W_A, C6_03520C_A, C6_03780C_A, C6_03820C_A, C6_03880W_A, C6_03910C_A, C6_03950C_A, C6_03960W_A, C6_04080W_A, C6_04100W_A,
C6_04110W_A, C6_04180W_A, C6_04190C_A, C6_04260C_A, C6_04280W_A, C6_04450W_A, C6_04470C_A, C6_04480C_A, C6_04530C_A, C6_04560W_A, C6_04650W_A, C7_00430W_A, KEX1, C7_03480W_A, C7_03560W_A, CAN3, CDC14, CDC37, CDC39, CDC50, CDR11, CDR4, CHA1, CHC1, CHT2,
CIC1, CIT1, COQ3, CPA2, CRP1, CR_00290W_A, MDM36, CR_06040W_A, SLP3, CR_09410W_A, CSH1, CTA1, CTA8, CTN3, CTR1, CYC1, DAG7, DDR48, DHH1, DOG1, DPM2, EBP1, ECM331, EFG1, EXO84,
FAD2, FAT1, FCA1, FDH1, FET31, FET34, FGR17, FMP45, FRE30, FRE7, GAL1, GCV1, GCV2, GIT2, GIT3, GLC3, GLE2, GLX3, GNP1, GPX2, HAL21, HAL22, HAP41, HAT2, HCH1,
HET1, HGT1, HMS1, HOC1, HSP104, HSP21, HSP30, HSP31, HSP60, HSP78, HXK1, ICL1, IDP2, IHD1, ILS1, ILV5, IRO1, KSP1, MCR1, MEP1, MET3, MFG1, MIF2, MNN22, MNN24,
MRT4, MSB2, MSN4, NAB3, NAG6, NCE102, NIP7, NOP5, NUP82, OSM2, OYE2, PBP2, PEP3, PEX11, PEX7, PGK1, PHO4, PHO84, PHO89, PHR2, PMA1, PMC1, POL5, POL93, POP2,
POX1, PTC8, PUF3, PUT1, QCR7, RAD52, RAV2, RBE1, RBT4, REG1, RFG1, RGA2, RGT1, RHD1, RIM101, RME1, RNH1, ROD1, RPL10A, RPL23A, RPL25, RPL32, RPM2, RVS167, SAC6,
SAL6, SAR1, SBA1, SEC12, SEC20, SEC27, SEC8, SEC9, SHA3, SHE3, SHM2, SIM1, SIT1, SKI8, SMF12, SNF4, SOD1, SOD3, SOD6, SOU1, SPB1, SRO77, SSC1, STE23, STP4,
STV1, SUN41, TAR1, TIF3, TLO13, TOP1, TRY6, URA3, VID27, WOR3, WSC1, XOG1, YPD1

RNA-seq - wt vs TF mutant (indirect evidence; PMID 29069103). Strain SC5314. Condition: Todd-Hewitt agar at 37.C for 24 h. Genes positively regulated (58):
ALG2, ARC18, ATG15, AYR2, C1_10280C_A, C1_11150W_A, RIB7, C2_06570C_A, C3_06860C_A, C3_07670W_A, C6_00080C_A, RHT1, C6_00230W_A, C6_00270W_A, C6_00550W_A, C6_00640C_A, C6_00700C_A, AEP1, C6_01120C_A, C6_01300W_A, C6_01370W_A, C6_01380C_A, C6_01920C_A, C6_02140W_A, C6_02310W_A,
C6_02640C_A, C6_02650C_A, C6_02690C_A, C6_02810C_A, C6_03040C_A, C6_03130W_A, C6_03470W_A, C6_04240W_A, CDC19, CR_00130C_A, DOT5, DPP3, GPM1, GRE2, IPK1, MDL2, MRP8, MXR1, NHX1, NOG2, ORM1, PAD1, PGA25, POP4, PRN4,
RAD18, RAD32, RNR22, SWD3, TEL1, TSM1, ZCF18, ZCF39

RNA-seq - wt vs TF mutant (indirect evidence; PMID 29069103). Strain SC5314. Condition: Todd-Hewitt agar at 37.C for 24 h. Genes negatively regulated (53):
ALR1, BNI4, BRG1, C1_01710W_A, C1_02830W_A, C1_06350W_A, C1_09540W_A, C1_11270W_A, C1_13010W_A, C2_01680C_A, C2_03500W_A, C2_06090W_A, C2_07440C_A, PMP3, C3_01950C_A, DNF1, C3_03380W_A, C3_06950W_A, C3_07170C_A, C4_04860W_A, C4_05590W_A, C5_03480C_A, C7_00350C_A, CBK1, CPA1,
CR_03110W_A, CR_03400W_A, CR_03700C_A, CR_06140W_A, DEF1, ENG1, FLC1, FUM12, GAC2, GAL7, GAP4, GDH3, HAP42, KGD1, MOH1, MSS4, PGA54, PRS, RBF1, RHD3, SFI1, SLN1, STB3, TCC1, TEC1,
WOR2, YPS7, YWP1
